Organism: Homo sapiens
EC: 3.4.24.-
Location: Cell membrane; Lipid-anchor; GPI-anchor; Secreted; extracellular space; Extracellular side; extracellular matrix
General function: Involved in metalloendopeptidase activity
Specific function: May activate progelatinase A
Domains: Hemopexin (PF00045), Peptidase_M10 (PF00413), PG_binding_1 (PF01471)

Associated metabolites:
Calcium; Marimastat (PMID 10852638, 10669951)

Gene Ontology:
Component: extracellular matrix; extracellular region part
Function: cation binding; metalloendopeptidase activity; endopeptidase activity; metallopeptidase activity; peptidase activity, acting on l-amino acid peptides; peptidase activity; calcium ion binding; zinc ion binding; transition metal ion binding; hydrolase activity; catalytic activity; binding; metal ion binding; ion binding
Process: macromolecule metabolic process; metabolic process; protein metabolic process; proteolysis

References:
PMID 10706098, PMID 10628838, PMID 11034316

Protein: Matrix metalloproteinase-25 (gene MMP25, UniProt Q9NPA2, HMDBP07810, locus 16p13.3); also called Leukolysin, MMP-25, MT-MMP 6, MT6-MMP, MT6MMP, MTMMP6, Membrane-type matrix metalloproteinase 6, Membrane-type-6 matrix metalloproteinase